ZNF783: innate immunity interactions
Curated in InnateDB. Organism: Homo sapiens.

ZNF707 interacts with ZNF783 (physical association). anti tag coimmunoprecipitation, epithelial cell, embryonic kidney cell line, PMID 26186194